A drug

[Properties]
* Formula: C6414H9878N1698O2008S48
* Exact mass: 144352.9633
* Mol weight: 144442.44
* Type: Peptide Monoclonal antibody
* Sequence: (Heavy chain) QVQLQQWGAG LLKPSETLSL TCAIYGGSFR EYYWSWIRQP PGKGLEWIGE IFHSGSTNYN PSLKSRVTIS VDTSKNQFSL KLSSVTAADT AVYYCAREEL DDFDIWGQGT MVTVSSASTK GPSVFPLAPC SRSTSESTAA LGCLVKDYFP EPVTVSWNSG ALTSGVHTFP AVLQSSGLYS LSSVVTVPSS NFGTQTYTCN VDHKPSNTKV DKTVERKCCV ECPPCPAPPV AGPSVFLFPP KPKDTLMISR TPEVTCVVVD VSHEDPEVQF NWYVDGVEVH NAKTKPREEQ FNSTFRVVSV LTVVHQDWLN GKEYKCKVSN KGLPAPIEKT ISKTKGQPRE PQVYTLPPSR EEMTKNQVSL TCLVKGFYPS DIAVEWESNG QPENNYKTTP PMLDSDGSFF LYSKLTVDKS RWQQGNVFSC SVMHEALHNH YTQKSLSLSP GK (Lightc chain) DIQMTQSPSS LSASVGDRVT ITCRASQGIS SWLAWYQQKP EKAPKSLIYA ASSLQSGVPS RFSGSGSGTD FTLTISSLQP EDFATYYCQQ YKSYPRTFGQ GTKVEIKRTV AAPSVFIFPP SDEQLKSGTA SVVCLLNNFY PREAKVQWKV DNALQSGNSQ ESVTEQDSKD STYSLSSTLT LSKADYEKHK VYACEVTHQG LSSPVTKSFN RGEC (Disulfide bridge: H22-H95, H130-L214, H143-H199, H218-H'218, H219-H'219, H222-H'222, H225-H'225, H256-H316, H362-H420, H'22-H'95, H'130-L'214, H'143-H'199, H'256-H'316, H'362-H'420, L23-L88, L134-L194, L'23-L'88, L'134-L'194)

[Efficacy]
* Anti-inflammatory, Anti-IL-6 antibody

[Targets]
* IL6

[Pathways of the targets]
* Cytokine-cytokine receptor interaction (hsa04060)
* Toll-like receptor signaling pathway (hsa04620)
* JAK-STAT signaling pathway (hsa04630)

[Class]
* Immunological agent
* DG02019  Interleukin inhibitor

This drug is Pacibekitug (USAN/INN).
KEGG drug D13049

[Classification]
* Drug groups > Immunological agent > DG02019  Interleukin inhibitor
* Target-based classification of drugs > Signaling molecules and receptors > Cytokines > Interleukins > IL6

[Comment]
* Treatment of inflammatory conditions mediated by interleukin 6

[Cross-references]
* CAS: 2948444-06-0
* PubChem: 505917322
